Reaction: Taxifolin + NADH + H+ <=> 2-Hydroxy-1-(2,4,6-trihydroxyphenyl)-3-(3,4-dihydroxyphenyl)propan-1-one + NAD+
KEGG reaction R13070

## Equation
Taxifolin + NADH + H+ <=> 2-Hydroxy-1-(2,4,6-trihydroxyphenyl)-3-(3,4-dihydroxyphenyl)propan-1-one + NAD+

## Compounds
- NAD+ (C00003, C21H28N7O14P2)
- NADH (C00004, C21H29N7O14P2)
- H+ (C00080, H)
- Taxifolin (C01617, C15H12O7)
- 2-Hydroxy-1-(2,4,6-trihydroxyphenyl)-3-(3,4-dihydroxyphenyl)propan-1-one (C22566)

## Substrate-product pairs
- Taxifolin / 2-Hydroxy-1-(2,4,6-trihydroxyphenyl)-3-(3,4-dihydroxyphenyl)propan-1-one (RC03576)

## Comment
- NADH-dependent flavonol reductase

## References
- Braune A et al. An NADH-Dependent Reductase from Eubacterium ramulus Catalyzes the Stereospecific Heteroring Cleavage of Flavanones and Flavanonols. Appl Environ Microbiol 85:e01233-19 (2019) PMID:31375488
